Organism: Mus musculus
Source: miRTarBase
Content: experimentally tested microRNA to target interactions; genes are those of the organism named

Repressed targets with strong evidence (38):
- Acvr2a (activin receptor IIA): Luciferase reporter assay, Microarray, Northern blot, qRT-PCR, Western blot; PMID 19342382
- Akt3 (Akt serine/threonine kinase 3): Luciferase reporter assay, qRT-PCR, Western blot (site UUCAGAUUAACCCUU UGGUGCUA ); PMID 23764849
- Bace1 (beta-site APP cleaving enzyme 1): Luciferase reporter assay, qRT-PCR, Western blot (site UCCUUGCCCUCGCACUGGUGCUG); PMID 22664922
- Bak1 (BCL2-antagonist/killer 1): Luciferase reporter assay, Microarray, qRT-PCR, Western blot (site CCCCAACAUUGCAUGGUGCUA); PMID 21245165
- Bbc3 (BCL2 binding component 3): Luciferase reporter assay, Microarray, qRT-PCR, Western blot (site CUGGCCUCAGGCCCCUGGUGCUU); PMID 21245165
- Bcl2l11 (BCL2 like 11): Luciferase reporter assay, Microarray, qRT-PCR, Western blot (site GUCAUGUCCCUCUCUUGGUGCUG); PMID 21245165
- Bmf (BCL2 modifying factor): Luciferase reporter assay, Microarray, qRT-PCR, Western blot (site UGUAAGGAAAGACAUUGGUGCUA); PMID 21245165
- Cav2 (caveolin 2): Reporter assay; PMID 17652184
- Col1a1 (collagen, type I, alpha 1): Luciferase reporter assay, Microarray, Northern blot, qRT-PCR (site UGGUGCUA, aGGUGCUA); Luciferase reporter assay, Microarray, Northern blot, qRT-PCR, Western blot (site CAGUUUGGUAUCAAAGGUGCUAC, GUGGGAAGGAAUUUCUGGUGCUA); PMID 18723672, 19342382
- Col1a2 (collagen, type I, alpha 2): Luciferase reporter assay, Microarray, Northern blot, qRT-PCR (site aGGUGCUA); PMID 18723672
- Col2a1 (collagen, type II, alpha 1): Luciferase reporter assay (site GCGUGUCCUACACAAUGGUGCUA); PMID 21665270
- Col3a1 (collagen, type III, alpha 1): Luciferase reporter assay, Microarray, Northern blot, qRT-PCR (site UGGUGCUA); PMID 18723672
- Col4a1 (collagen, type IV, alpha 1): Luciferase reporter assay, qRT-PCR, Western blot; PMID 23139829
- Col4a2 (collagen, type IV, alpha 2): Luciferase reporter assay, Microarray, Northern blot, qRT-PCR, Western blot; Luciferase reporter assay, qRT-PCR, Western blot; PMID 19342382, 23139829
- Col4a3 (collagen, type IV, alpha 3): Luciferase reporter assay, qRT-PCR, Western blot; PMID 23139829
- Col4a4 (collagen, type IV, alpha 4): Luciferase reporter assay, qRT-PCR, Western blot; PMID 23139829
- Col4a5 (collagen, type IV, alpha 5): Luciferase reporter assay, qRT-PCR, Western blot; PMID 23139829
- Col4a6 (collagen, type IV, alpha 6): Luciferase reporter assay, qRT-PCR, Western blot; PMID 23139829
- Col5a3 (collagen, type V, alpha 3): Luciferase reporter assay, Microarray, Northern blot, qRT-PCR, Western blot; PMID 19342382
- Ctnnbip1 (catenin beta interacting protein 1): Luciferase reporter assay, Microarray, Northern blot, qRT-PCR, Western blot; PMID 19342382
- Dnmt3a (DNA methyltransferase 3A): Luciferase reporter assay, mRAP, Northern blot (site GUACAUCCCGACUUCAUAAUGGUGCUUU, GUACAUCCCGACUUCAUAAUGGAGCUUU); qRT-PCR, Western blot, Luciferase reporter assay, mRAP, Northern blot, Other; PMID 19509302, 19959559
- Dnmt3b (DNA methyltransferase 3B): Luciferase reporter assay, mRAP, Northern blot (site CUUUUACCUAAUUACAGGUGCUAUU, CUUUUACCUAAUUACAGGUCCUAUU); qRT-PCR, Western blot, Luciferase reporter assay, mRAP, Northern blot, Other; PMID 19509302, 19959559
- Dusp2 (dual specificity phosphatase 2): Luciferase reporter assay, Microarray, Northern blot, qRT-PCR, Western blot; PMID 19342382
- Eln (elastin): Luciferase reporter assay, Microarray, Northern blot, qRT-PCR (site UGGUGCUA, UGGUGCUc); PMID 18723672
- Eomes (eomesodermin): Luciferase reporter assay, Microarray, qRT-PCR; PMID 21820330
- Fbn1 (fibrillin 1): Luciferase reporter assay, Microarray, Northern blot, qRT-PCR (site UGGUGCUA, UGGUGCUu); PMID 18723672
- Hdac4 (histone deacetylase 4): Luciferase reporter assay, Microarray, Northern blot, qRT-PCR, Western blot (site UUAAAACUGGUGCUUAACAUU); Luciferase reporter assay, qRT-PCR, Western blot; PMID 19342382, 21324893
- Hrk (harakiri, BCL2 interacting protein (contains only BH3 domain)): Luciferase reporter assay, Microarray, qRT-PCR, Western blot (site CCUAUAUAGUGUGUCUGGUGCUU); PMID 21245165
- Igf1 (insulin-like growth factor 1): ELISA, Luciferase reporter assay, qRT-PCR; PMID 23880139
- Insig1 (insulin induced gene 1): Reporter assay; PMID 17652184
- Rarb (retinoic acid receptor, beta): Immunoprecipitaion (IP), Luciferase reporter assay, RNA-seq, qRT-PCR, Western blotting; Immunoprecipitaion (IP), Luciferase reporter assay, RNA-seq, qRT-PCR, Western blotting (site UUCUAUACUGUAUGUUGGUGCUU); PMID 31420607
- Scap (SREBF chaperone): Luciferase reporter assay, Next Generation Sequencing (NGS), qRT-PCR, Western blot (site GGUGCU, GAUGGUGCU); PMID 27477273
- Sirt1 (sirtuin 1): Luciferase reporter assay, qRT-PCR, Western blot, immunostaining (site AGCCACCAUUUGA); PMID 24657470
- Sox2 (SRY (sex determining region Y)-box 2): Luciferase reporter assay (site UACAAAAUGUACUGGUGCU, UACAAAAUGUACACCACGA); PMID 23266889
- Tbx21 (T-box 21): Luciferase reporter assay, Microarray, qRT-PCR; PMID 21820330
- Tgfb3 (transforming growth factor, beta 3): Luciferase reporter assay, Microarray, Northern blot, qRT-PCR, Western blot (site GUGUUCCUUGGAAGCAGGUGCUAC); PMID 19342382
- Tnfaip3 (tumor necrosis factor, alpha-induced protein 3): Immunoblot, Immunocytochemistry, Luciferase reporter assay, Microarray, qRT-PCR; PMID 24236890
- Vegfa (vascular endothelial growth factor A): ELISA, Luciferase reporter assay, qRT-PCR, Western blot; PMID 27589684

Weak evidence from HITS-CLIP, PMID 19536157 (1):
Bicd1

Weak evidence from HITS-CLIP, PMID 21258322 (11):
- 4921536K21Rik (RIKEN cDNA 4921536K21 gene)
- Cisd2 (CDGSH iron sulfur domain 2)
- Eps15 (EGFR pathway substrate 15)
- Gm14137 (predicted gene 14137)
- Hif3a (hypoxia inducible factor 3, alpha subunit)
- Hycc2 (hyccin PI4KA lipid kinase complex subunit 2)
- Lactb2 (lactamase, beta 2)
- Mrpl35 (mitochondrial ribosomal protein L35)
- Pigt (phosphatidylinositol glycan anchor biosynthesis, class T)
- Prr5l (proline rich 5 like)
- Rsad1 (radical S-adenosyl methionine domain containing 1)

Weak evidence from HITS-CLIP, PMID 23142080 (2):
Sparc, Zbtb5

Weak evidence from HITS-CLIP, PMID 23597149 (1):
Mcl1

Weak evidence from HITS-CLIP, PMID 25083871 (1):
- Zfp26 (zinc finger protein 26)

microRNA: mmu-miR-29b-3p
